Pask (MGI:MGI:2155936)
Organism: Mus musculus
Type: Gene Ontology causal activity model

Other statements:
- Pask (located in intracellular anatomical structure) [sequence orthology: PMID 11688972]